B cell differentiation (SBML model, repository sybila/biodivine-boolean-models)

Publication: PMID 26751566

A dynamic model for the regulatory network that controls terminal B cell differentiation

Compartments: extracellular; cytosol

Species
- IL-2: symbol S_7; in extracellular; fixed. Interleukin-2. Produced by T cells. Involved in Germinal Center maintenance and cell proliferation.
- IL-4: symbol S_12; in extracellular; fixed. Interleukin 4, produced by T cells
- IL-21: symbol S_13; in extracellular; fixed. Interleukin 21, produced by T cells. Promotes terminal B cell differentiation to plasma cells.
- Ag: symbol S_16; in extracellular; fixed. Extracellular antigen
- CD40L: symbol S_17; in extracellular; fixed. CD40 ligand
- Irf4: symbol S_1; in cytosol; initial 0; levels 0-1. Interferon regulatory factor 4.
- CD40: symbol S_2; in cytosol; initial 0; levels 0-1. Costimulatory receptor expressed on B cell surface. Mediates the direct contact between B and T cells.
- AID: symbol S_3; in cytosol; initial 0; levels 0-1. Single-stranded DNA-specific cytidine deaminase. Involved in somatic hypermutation, gene conversion, and class-switch recombination in B-lymphocytes.
- STAT6: symbol S_4; in cytosol; initial 0; levels 0-1. Signal transducer and activator of transcription 6
- BCR: symbol S_5; in cytosol; initial 0; levels 0-1. B cell receptor
- IL-2R: symbol S_6; in cytosol; initial 0; levels 0-1. Interleukin 2 receptor
- ERK: symbol S_8; in cytosol; initial 0; levels 0-1. Serine/threonine kinase which acts as an essential component of the MAP kinase signal transduction pathway.
- IL-4R: symbol S_9; in cytosol; initial 0; levels 0-1. Interleukin 4 receptor
- Bach2: symbol S_10; in cytosol; initial 0; levels 0-1. BTB and CNC homology 1, basic leucine zipper transcription factor 2.Transcriptional regulator that acts as repressor or activator.
- Blimp1: symbol S_11; in cytosol; initial 0; levels 0-1. PR domain containing 1, with ZNF domain. Transcriptional repressor, drives the maturation of B-lymphocytes into Ig secreting cells.
- Bcl6: symbol S_14; in cytosol; initial 0; levels 0-1. B-cell CLL/lymphoma 6
- STAT3: symbol S_15; in cytosol; initial 0; levels 0-1. Signal transducer and activator of transcription 3
- XBP1: symbol S_18; in cytosol; initial 0; levels 0-1. X-box-binding protein 1. Functions as a transcription factor during endoplasmic reticulum stress by regulating the unfolded protein response. Involved in antibody production by plasma cells.
- NF-kB: symbol S_19; in cytosol; initial 0; levels 0-1. Transcription factor involved in signal transduction.
- STAT5: symbol S_20; in cytosol; initial 0; levels 0-1. Signal transducer and activator of transcription 5
- IL-21R: symbol S_21; in cytosol; initial 0; levels 0-1. Interleukin 21 receptor.
- Pax5: symbol S_22; in cytosol; initial 0; levels 0-1. Paired box protein Pax-5. Transcription factor, plays a key role in B cell differentiation.

Logical rules
- Irf4: level 1 if S_11 = 1 and not (S_14 = 1) or S_19 = 1 or S_1 = 1 and not (S_14 = 1); otherwise 0
   inputs: NF-kB (activates), Irf4 (activates), Blimp1 (activates), Bcl6 (inhibits)
   Irf4 is induced in response to CD40L signals, transduced by the node NF-kappaB. Irf4 regulates its own activation and is positively regulated by Blimp1 if its inhibitor Bcl6 is off.
- CD40: level 1 if S_17 = 1; otherwise 0
   inputs: CD40L (activates)
   The CD40 node is activated by the input node CD40L simulating the direct contact of B with T cells mediated by the union of the CD40 receptor with its ligand CD40L.
- AID: level 1 if S_19 = 1 and S_22 = 1 and not (S_11 = 1) or S_4 = 1 and not (S_11 = 1); otherwise 0
   inputs: STAT6 (activates), NF-kB (activates), Blimp1 (inhibits), Pax5 (activates)
   AID node is positively regulated by the presence of Pax5 in response to CD40 and IL-4 signals, transduced by NF-kappaB and STAT6 respectively. AID is active only if its inhibitor Blimp1 is absent.
- STAT6: level 1 if S_9 = 1; otherwise 0
   inputs: IL-4R (activates)
   Activation of the IL-4R receptor induces STAT6 in response to IL-4 stimulation.
- BCR: level 1 if S_16 = 1; otherwise 0
   inputs: Ag (activates)
   BCR is activated and translocated by the presence of extracellular antigen inducing a intracellular signaling response
- IL-2R: level 1 if S_7 = 1; otherwise 0
   inputs: IL-2 (activates)
   The IL-2R node is induced by the input node IL-2, simulating the activation of the IL-2R receptor by IL-2 stimulation, a signal involved in differentiation of germinal center B cells.
- ERK: level 1 if S_5 = 1; otherwise 0
   inputs: BCR (activates)
   BCR cross-linking promotes ERK activation after Ag stimulation.
- IL-4R: level 1 if S_12 = 1; otherwise 0
   inputs: IL-4 (activates)
   The IL-4 input node induces the IL-4R node simulating the activation of the IL-4R receptor activation by the cytokine IL-4 required for GC differentiation.
- Bach2: level 1 if S_22 = 1 and not (S_11 = 1); otherwise 0
   inputs: Blimp1 (inhibits), Pax5 (activates)
   Bach2 node is activated if its positive regulator Pax5 is active and the suppressor Blimp1 is absent.
- Blimp1: level 1 if S_15 = 1 and not (S_10 = 1 or S_22 = 1 or S_14 = 1) or S_8 = 1 and not (S_10 = 1 or S_22 = 1 or S_14 = 1) or S_1 = 1 and (not (S_14 = 1) or not (S_22 = 1) or not (S_10 = 1)) and not (S_10 = 1 or S_22 = 1 or S_14 = 1); otherwise 0
   inputs: Irf4 (activates), ERK (activates), Bcl6 (inhibits), STAT3 (activates), Bach2 (inhibits), Pax5 (inhibits)
   Blimp1 is activated by Irf4 if all its inhibitors, Pax5, Bcl6 and Bach2 are inactive. Blimp1 is induced by Ag and IL-21 which are transduced by ERK and STAT3, respectively.
- Bcl6: level 1 if S_14 = 1 and S_22 = 1 and not (S_11 = 1 or S_8 = 1 or S_1 = 1) or S_20 = 1 and not (S_11 = 1 or S_8 = 1 or S_1 = 1) or S_4 = 1 and not (S_11 = 1 or S_8 = 1 or S_1 = 1); otherwise 0
   inputs: STAT5 (activates), STAT6 (activates), ERK (inhibits), Irf4 (inhibits), Blimp1 (inhibits), Bcl6 (activates), Pax5 (activates)
   The node Bcl6 is induced in response to IL-2 and IL-4, transduced by STAT5 and STAT6 respectively. Its activation depends on the presence of Pax5, and on the mechanisms maintaining its own expression. Bcl6 node is repressed if either the nodes Blimp1, Irf4 or ERK are active.
- STAT3: level 1 if S_21 = 1; otherwise 0
   inputs: IL-21R (activates)
   IL-21 signals are transduced by STAT3, represented in the model as a positive interaction of the IL-21R receptor with STAT3.
- XBP1: level 1 if S_11 = 1 and not (S_22 = 1); otherwise 0
   inputs: Blimp1 (activates), Pax5 (inhibits)
   XBP1 is activated by Blimp1 if the suppressor Pax5 is absent.
- NF-kB: level 1 if S_2 = 1; otherwise 0
   inputs: CD40 (activates)
   Activation of the CD40 receptor promotes the activation of the transcription factor NF-$\\kappa$B in response to CD40L stimulation.
- STAT5: level 1 if S_6 = 1; otherwise 0
   inputs: IL-2R (activates)
   Activation of the IL-2R receptor by IL-2 induces STAT5 activation.
- IL-21R: level 1 if S_13 = 1; otherwise 0
   inputs: IL-21 (activates)
   The IL-21R receptor is induced by IL-21, a signal required for differentiation toward plasma cells.
- Pax5: level 1 if S_22 = 1 and (not (S_1 = 1) or S_22 = 1) and not (S_8 = 1 or S_11 = 1) or not (S_8 = 1 or S_1 = 1 or S_11 = 1 or S_22 = 1); otherwise 0
   inputs: ERK (inhibits), Irf4 (inhibits), Blimp1 (inhibits), Pax5 (activates)
   Pax5 is maintained active by low levels of Irf4 and possibly by a positive regulatory circuit with Ebf1 that plays a key role during early B cell differentiation, included as a positive autoregulatory interaction. Pax5 is inhibited if Blimp1 or ERK are present.